L-lysine biosynthesis via DAP pathway in Bartonella quintana (strain Toulouse) (Rochalimaea quintana)

Class: Amino-acid biosynthesis

Sub-pathway: (S)-tetrahydrodipicolinate from L-aspartate
Step 3 of 4: 4-hydroxy-tetrahydrodipicolinate synthase, gene dapA (BQ04190), UniProt Q6G091, EC 4.3.3.7
  L-aspartate 4-semialdehyde + pyruvate = (2S,4S)-4-hydroxy-2,3,4,5-tetrahydrodipicolinate + H2O + H(+) [RHEA:34171]
  Location: Cytoplasm
  Function: Catalyzes the condensation of (S)-aspartate-beta-semialdehyde [(S)-ASA] and pyruvate to 4-hydroxy-tetrahydrodipicolinate (HTPA).
  Evidence for the pathway: by sequence model
Step 4 of 4: 4-hydroxy-tetrahydrodipicolinate reductase, gene dapB (BQ09810), UniProt Q6FZ13, EC 1.17.1.8
  (S)-2,3,4,5-tetrahydrodipicolinate + NAD(+) + H2O = (2S,4S)-4-hydroxy-2,3,4,5-tetrahydrodipicolinate + NADH + H(+) [RHEA:35323]
  (S)-2,3,4,5-tetrahydrodipicolinate + NADP(+) + H2O = (2S,4S)-4-hydroxy-2,3,4,5-tetrahydrodipicolinate + NADPH + H(+) [RHEA:35331]
  Location: Cytoplasm
  Evidence for the pathway: by sequence model

Sub-pathway: LL-2,6-diaminopimelate from (S)-tetrahydrodipicolinate (succinylase route)
Step 1 of 3: 2,3,4,5-tetrahydropyridine-2,6-dicarboxylate N-succinyltransferase, gene dapD (BQ00650), UniProt Q6G1F4, EC 2.3.1.117
  (S)-2,3,4,5-tetrahydrodipicolinate + succinyl-CoA + H2O = (S)-2-succinylamino-6-oxoheptanedioate + CoA [RHEA:17325]
  Location: Cytoplasm
  Evidence for the pathway: by sequence model
Step 3 of 3: Succinyl-diaminopimelate desuccinylase, gene dapE (BQ00460), UniProt Q6G1H9, EC 3.5.1.18
  N-succinyl-(2S,6S)-2,6-diaminopimelate + H2O = (2S,6S)-2,6-diaminopimelate + succinate [RHEA:22608]
  Cofactors: Zn(2+), Co(2+)
  Evidence for the pathway: by sequence model

Sub-pathway: DL-2,6-diaminopimelate from LL-2,6-diaminopimelate
Step 1 of 1: Diaminopimelate epimerase, gene dapF (BQ13480), UniProt Q6FYC7, EC 5.1.1.7
  (2S,6S)-2,6-diaminopimelate = meso-2,6-diaminopimelate [RHEA:15393]
  Location: Cytoplasm
  Function: Catalyzes the stereoinversion of LL-2,6-diaminopimelate (L,L-DAP) to meso-diaminopimelate (meso-DAP), a precursor of L-lysine and an essential component of the bacterial peptidoglycan.
  Evidence for the pathway: by sequence model
